CACNB1: innate immunity interactions
Curated in InnateDB. Organism: Homo sapiens.

APP interacts with CACNB1 (physical association). protein array, PMID 21832049